General role of the proteins used for in silico experiments
Modeling Intercellular Communication as a Survival Strategy of Cancer Cells: An In Silico Approach on a Flexible Bioinformatics Framework. Maura Cárdenas-García, et al. Bioinform Biol Insights. 2016;10:5-18. PMC4790585, Figure 7

The general role of the proteins used for in silico experiments. APC protein is a part of the complex that favors ubiquitination of β-catenin and thus its destruction and NKD2 inhibits the disruption, promoting the complex of β-catenin. Usually, when the Wnt/β-catenin pathway is inactive, ie, Wnt has not joined its FZD receptor, β-catenin linked to the degradation complex (Axin, APC, CKI, and GSK-β), and in the β complex, catenin is phosphorylated at residues 33, 35, 41 and 47. Then the protein is ubiquitinated and subsequently degraded by the proteasome. NKD2 inhibits the DVL, and DVL prevents β-catenin phosphorylation and degradation.

Possible Homo sapiens genes, matched automatically to the figure's text: NKD2, APC, GSK3B, CTNNB1, CDH1
